MNXR152892: arabinofuranosyl transferase (M tb)

Reaction: trans,octa-cis-decaprenylphospho-beta-D-arabinofuranose (MNXM1372587) + Galactofuranosyl(30)-rhamanosyl-N-acetylglucosamyl-undecaprenyl diphosphate (M tb) (MNXM7366) = Arabinofuranose-galactofuranosyl(30)-rhamanosyl-N-acetylglucosamyl-undecaprenyl diphosphate (M tb) (MNXM7082) + (E,E,E,E,E,E,E,Z,Z) decaprenyl phosphate (MNXM733080)
Not balanced or not checked.
Compounds:
- trans,octa-cis-decaprenylphospho-beta-D-arabinofuranose (MNXM1372587; chebi:65066), C55H90O8P, charge -1, SMILES CC(C)=CCC/C(C)=C/CC/C(C)=C\CC/C(C)=C\CC/C(C)=C\CC/C(C)=C\CC/C(C)=C\CC/C(C)=C\CC/C(C)=C\CC/C(C)=C\COP(=O)([O-])O[C@@H]1O[C@H](CO)[C@@H](O)[C@@H]1O
- Galactofuranosyl(30)-rhamanosyl-N-acetylglucosamyl-undecaprenyl diphosphate (M tb) (MNXM7366; biggM:galfragund)
- Arabinofuranose-galactofuranosyl(30)-rhamanosyl-N-acetylglucosamyl-undecaprenyl diphosphate (M tb) (MNXM7082; biggM:agalfragund)
- (E,E,E,E,E,E,E,Z,Z) decaprenyl phosphate (MNXM733080; seedM:cpd15941)

The same reaction in each source database:
- ModelSEED rxn10690 (arabinofuranosyl transferase (M tb); AFTA): decaprenylphosphoryl-beta-D-arabinofuranose + galactofuranosyl(30)-rhamanosyl-N-acetylglucosamyl-undecaprenyl diphosphate (M tb) = arabinofuranose-galactofuranosyl(30)-rhamanosyl-N-acetylglucosamyl-undecaprenyl diphosphate (M tb) + (E,E,E,E,E,E,E,Z,Z) decaprenyl phosphate
